Aspirin
Ovis aries, Comparative Toxicogenomics Database, MeSH D001241

Aspirin results in decreased activity of protein:
- PTGS1 (PMID 16190777)
- PTGS2 (PMID 10101034)

Aspirin results in decreased activity of:
- PTGS1 (PMID 12398900)

Interactions in context:
- Arachidonic Acid affects the reaction [Aspirin results in decreased activity of PTGS1 protein] (PMID 12398900)
- Aspirin promotes the reaction [fructose-1,6-diphosphate results in decreased activity of PTGS1 protein] (PMID 27083140)
- Aspirin promotes the reaction [Pyruvaldehyde results in decreased activity of PTGS1 protein] (PMID 27083140)
- [Diclofenac co-treated with Aspirin] binds to PTGS1 protein (PMID 20669977)
- DuP 697 inhibits the reaction [Aspirin results in decreased activity of PTGS1] (PMID 12398900)
- N-(2-cyclohexyloxy-4-nitrophenyl)methanesulfonamide inhibits the reaction [Aspirin results in decreased activity of PTGS1] (PMID 12398900)
- nimesulide inhibits the reaction [Aspirin results in decreased activity of PTGS1] (PMID 12398900)
